Relations of Homo sapiens DAZ3 in Comparative Toxicogenomics Database, through Pathway Commons
This database curates links between chemicals and genes. Its gene-to-gene pairs are inferred by rule, often only because both genes are linked to the same chemical, so the cited papers may not show a direct effect.

DAZ3 is affected by 2-palmitoylglycerol [PMID 37199045]; CGP 52608 [PMID 28238834]; aflatoxin B1 [PMID 27153756]; valproic acid [PMID 29154799]; volatile organic compound [PMID 20823639].
DAZ3 is in a complex with RORA.